RHEA:82831: campesine B + campesine C + reduced [NADPH--hemoprotein reductase] + O2 = campesine D + oxidized [NADPH--hemoprotein reductase] + 2 H2O + 2 H(+)

Left side:
- campesine B [campesine B(1+)]: CHEBI:232510; formula C17H26N3, charge 1; SMILES CC(C)[C@H]1CN[C@@H](Cc2c[nH]c3ccccc23)C[NH+]1C
- campesine C [campesine C(1+)]: CHEBI:232511; formula C18H26N3O, charge 1; SMILES CC(=O)N1C[C@H](Cc2c[nH]c3ccccc23)[NH2+]C[C@@H]1C(C)C
- reduced [NADPH--hemoprotein reductase]: GENERIC:11964; reactive part FMNH2 (CHEBI:57618)
- O2 [dioxygen]: CHEBI:15379; formula O2, charge 0; SMILES O=O
Right side:
- campesine D [campesine D(1+)]: CHEBI:232513; formula C35H49N6O, charge 1; SMILES CC(=O)N1C[C@@H]2CC34c5ccccc5N[C@@H]3N3C[C@H](C(C)C)[NH+](C)CC3CC43c4ccccc4N[C@@H]3N2C[C@@H]1C(C)C
- oxidized [NADPH--hemoprotein reductase]: GENERIC:11965; reactive part FMN (CHEBI:58210)
- 2 x H2O [water]: CHEBI:15377; formula H2O, charge 0; SMILES O
- 2 x H(+) [hydron]: CHEBI:15378; formula H, charge 1; SMILES [H+]
Reaction SMILES (left to right): CC(C)[C@H]1CN[C@@H](CC2=CNC3=CC=CC=C23)C[NH+]1C.CC(=O)N1C[C@H](CC2=CNC3=CC=CC=C23)[NH2+]C[C@@H]1C(C)C.CC1=C(C)C=C2C(=C1)NC1=C(NC(=O)NC1=O)N2C[C@H](O)[C@H](O)[C@H](O)COP(=O)([O-])[O-].O=O>>CC(=O)N1C[C@@H]2CC34C5=CC=CC=C5N[C@@H]3N3C[C@H](C(C)C)[NH+](C)CC3CC43C4=CC=CC=C4N[C@@H]3N2C[C@@H]1C(C)C.CC1=C(C)C=C2C(=C1)/N=C1/C(=O)[N-]C(=O)N=C1N2C[C@H](O)[C@H](O)[C@H](O)COP(=O)([O-])[O-].[H]O[H].[H]O[H].[H+].[H+]
Status: approved, chemically balanced.

Enzymes curated in Swiss-Prot (1 proteins, 1 organisms):
- Aspergillus campestris (strain IBT 28561): cpsD, Cytochrome P450 monooxygenase cpsD (A0A2I1CSG1; physiological direction left-to-right; experimental; PMID:38527935)

Literature: PMID:38527935
